Equation: (S)-2,3-epoxysqualene = cycloartenol
Left side:
- (S)-2,3-epoxysqualene: CHEBI:15441; formula C30H50O, charge 0; SMILES CC(C)=CCC/C(C)=C/CC/C(C)=C/CC/C=C(\C)CC/C=C(\C)CC[C@@H]1OC1(C)C
Right side:
- cycloartenol: CHEBI:17030; formula C30H50O, charge 0; SMILES CC(C)=CCC[C@@H](C)[C@H]1CC[C@@]2(C)[C@@H]3CC[C@H]4C(C)(C)[C@@H](O)CC[C@@]45C[C@@]35CC[C@]12C
Reaction SMILES (left to right): CC(C)=CCC/C(C)=C/CC/C(C)=C/CC/C=C(\C)CC/C=C(\C)CC[C@@H]1OC1(C)C>>[H][C@@]12CC[C@@]3([H])C(C)(C)[C@@H](O)CC[C@@]34C[C@@]14CC[C@@]1(C)[C@@]2(C)CC[C@]1([H])[C@H](C)CCC=C(C)C
Status: approved, chemically balanced.

Enzymes curated in Swiss-Prot (12 proteins, 11 organisms):
- Arabidopsis thaliana (Mouse-ear cress): CAS1 (P38605; physiological direction left-to-right; experimental; PMID:7505443)
- Betula platyphylla (Asian white birch): CASBPX2 (Q8W3Z3; experimental; PMID:12736505); CASBPX1 (Q8W3Z4; experimental; PMID:12736505)
- Cucurbita pepo (Vegetable marrow) (Summer squash): CPX (Q6BE25; experimental)
- Dictyostelium discoideum (Social amoeba): cas1 (Q55D85; experimental; PMID:10783001)
- Glycyrrhiza glabra (Licorice): GgCAS1 (Q9SXV6; experimental; PMID:10706391)
- Kalanchoe daigremontiana (Devil's backbone) (Bryophyllum daigremontianum): (E2IUB0; experimental; PMID:20610397)
- Luffa aegyptiaca (Sponge gourd) (Luffa cylindrica): CAS1 (Q9SLP9; experimental)
- Lycopodium clavatum (Stag's-horn clubmoss): LCA (A0A125SXN3; experimental; PMID:26663356)
- Oryza sativa subsp. japonica (Rice): Os02g0139700 (Q6Z2X6; experimental; PMID:21526825)
- Panax ginseng (Korean ginseng): OSCPNX1 (O82139; experimental; PMID:9746369)
- Ricinus communis (Castor bean): (Q2XPU6; experimental; PMID:16445885)

Literature: PMID:12736505, PMID:9746369, PMID:37416896, PMID:16445885, PMID:20610397

Enzyme classification: EC 5.4.99.8, cycloartenol synthase
Gene Ontology function: GO:0016871 cycloartenol synthase activity
Cross-references: MetaCyc CYCLOARTENOL-SYNTHASE-RXN; KEGG R03200
Rhea entry RHEA:21308.
